Possible Homo sapiens genes, matched automatically to the figure's text: PIK3CA, PIK3CB, PIK3CD, PIK3CG, PIK3R3, PIK3R4, PIK3R5, PIK3R6, PIK3R1, PIK3R2, MAPK8, MAPK9, MAPK10, MAPK3, BECN1, MAP1LC3A

Caption: Schematic illustration of possible pathways involved in oridonin-induced autophagy in pancreatic cancer cells.
Paper: Oridonin induces autophagy-mediated cell death in pancreatic cancer by activating the c-Jun N-terminal kinase pathway and inhibiting phosphoinositide 3-kinase signaling. Xin Zhao, et al. Ann Transl Med. 2021 Jul;9(13):1084. PMC8339817, F5
Pathway figure: Oridonin induces autophagy-mediated cell death in pancreatic cancer by activating the c-Jun N-terminal kinase pathway and inhibiting phosphoinositide 3-kinase signaling
